Drug: Metoclopramide (JP18/INN)
KEGG drug D00726
Also called: Elieten (TN); Terperan (TN)

Properties
* Formula: C14H22ClN3O2
* Exact mass: 299.1401
* Mol weight: 299.79

Efficacy
* Anti-emetic, Prokinetic, Dopamine D2 receptor antagonist

Targets
* DRD2

Pathways of the targets
* Neuroactive ligand-receptor interaction (hsa04080)
* Dopaminergic synapse (hsa04728)

Metabolism
* Enzyme: CYP2D6

Interactions
* CYP inhibition: CYP2D6

Class
* Neuropsychiatric agent
* DG01478  Dopamine antagonist
* DG01474  Dopamine D2-receptor antagonist
* Gastrointestinal agent
* DG01763  Propulsive
* DG01489  5-HT3-receptor antagonist
* DG01762  Antiemetic
* DG01783  Benzamide type antiemetic
* Metabolizing enzyme substrate
* DG01644  CYP2D6 substrate
* Metabolizing enzyme inhibitor
* DG01645  CYP2D6 inhibitor

Classification
* Anatomical Therapeutic Chemical (ATC) classification > A ALIMENTARY TRACT AND METABOLISM > A03 DRUGS FOR FUNCTIONAL GASTROINTESTINAL DISORDERS > A03F PROPULSIVES > A03FA Propulsives > A03FA01 Metoclopramide
* USP drug classification > Antiemetics > Antiemetics, Other > Metoclopramide
* USP drug classification > Gastrointestinal Agents > Gastrointestinal Agents, Other > Metoclopramide
* Therapeutic category of drugs in Japan > 2  Agents affecting individual organs > 23  Digestive organ agents > 239  Miscellaneous > 2399  Others
* Drug groups > Neuropsychiatric agent > DG01478  Dopamine antagonist > DG01474  Dopamine D2-receptor antagonist > DG00055  Metoclopramide
* Drug groups > Gastrointestinal agent > DG01763  Propulsive > DG00055  Metoclopramide
* Drug groups > Gastrointestinal agent > DG01489  5-HT3-receptor antagonist > DG00055  Metoclopramide
* Drug groups > Gastrointestinal agent > DG01762  Antiemetic > DG01783  Benzamide type antiemetic > DG00055  Metoclopramide
* Drug groups > Metabolizing enzyme substrate > DG01644  CYP2D6 substrate > DG00055  Metoclopramide
* Drug groups > Metabolizing enzyme inhibitor > DG01645  CYP2D6 inhibitor > DG00055  Metoclopramide
* Target-based classification of drugs > G Protein-coupled receptors > Rhodopsin family > Dopamine > DRD2
* Drugs listed in the Japanese Pharmacopoeia > Chemicals
* Drug metabolizing enzymes and transporters [br08309.html] > Drug metabolizing enzymes

Comment
* Benzamide derivative
* Same as: C07868
* Therapeutic category: 2399
* ATC code: A03FA01
* Chemical structure group: DG00055
* Product (DG00055): D00726<JP> D02213<JP> D05008<US>

Cross-references
* CAS: 364-62-5
* PubChem: 7847791
* LigandBox: D00726
* NIKKAJI: J2.037K
